Left side:
- 5-methylaminomethyl-2-(Se-phospho)selenouridine(34) in tRNA: GENERIC:15523; reactive part 5-methylaminomethyl-2-(Se-phospho)selenouridine 5'-monophosphate residue (CHEBI:143702)
- H2O [water]: CHEBI:15377; formula H2O, charge 0; SMILES O
Right side:
- 5-methylaminomethyl-2-selenouridine(34) in tRNA: GENERIC:10196; reactive part 5-methylaminomethyl-2-selenouridine 5'-monophosphate residue (CHEBI:82743, position 34)
- phosphate [hydrogenphosphate]: CHEBI:43474; formula HO4P, charge -2; SMILES O=P([O-])([O-])O
Reaction SMILES (left to right): *O[C@H]1[C@@H](O)[C@H](N2C=C(C[NH2+]C)C(=O)N=C2[Se]P(=O)([O-])[O-])O[C@@H]1COP(*)(=O)[O-].[H]O[H]>>*O[C@H]1[C@@H](O)[C@H](N2C=C(C[NH2+]C)C(=O)NC2=[Se])O[C@@H]1COP(*)(=O)[O-].O=P([O-])([O-])O
Status: approved, chemically balanced.

Enzymes curated in Swiss-Prot (102 proteins, 102 organisms):
- Escherichia coli (strain K12): selU, tRNA 2-selenouridine synthase (P33667; physiological direction left-to-right; experimental; PMID:29862510)
- Aeromonas hydrophila subsp. hydrophila (strain ATCC 7966 / DSM 30187 / BCRC 13018 / CCUG 14551 / JCM 1027 / KCTC 2358 / NCIMB 9240 / NCTC 8049): selU, tRNA 2-selenouridine synthase (A0KKE6; physiological direction left-to-right; by sequence model)
- Aeromonas salmonicida (strain A449): selU, tRNA 2-selenouridine synthase (A4SMM2; physiological direction left-to-right; by sequence model)
- Alcanivorax borkumensis (strain ATCC 700651 / DSM 11573 / NCIMB 13689 / SK2): selU, tRNA 2-selenouridine synthase (Q0VNT0; physiological direction left-to-right; by sequence model)
- Azotobacter vinelandii (strain DJ / ATCC BAA-1303): selU, tRNA 2-selenouridine synthase (C1DNN5; physiological direction left-to-right; by sequence model)
- Bdellovibrio bacteriovorus (strain ATCC 15356 / DSM 50701 / NCIMB 9529 / HD100): selU, tRNA 2-selenouridine synthase (Q6MK43; physiological direction left-to-right; by sequence model)
- Bordetella bronchiseptica (strain ATCC BAA-588 / NCTC 13252 / RB50) (Alcaligenes bronchisepticus): selU, tRNA 2-selenouridine synthase (Q7WE96; physiological direction left-to-right; by sequence model)
- Bordetella petrii (strain ATCC BAA-461 / DSM 12804 / CCUG 43448 / CIP 107267 / Se-1111R): selU, tRNA 2-selenouridine synthase (A9I3Z9; physiological direction left-to-right; by sequence model)
- Chromohalobacter israelensis (strain ATCC BAA-138 / DSM 3043 / CIP 106854 / NCIMB 13768 / 1H11) (Chromohalobacter salexigens): selU, tRNA 2-selenouridine synthase (Q1R084; physiological direction left-to-right; by sequence model)
- Colwellia psychrerythraea (strain 34H / ATCC BAA-681) (Vibrio psychroerythus): selU, tRNA 2-selenouridine synthase (Q488J6; physiological direction left-to-right; by sequence model)
- Cronobacter sakazakii (strain ATCC BAA-894) (Enterobacter sakazakii): selU, tRNA 2-selenouridine synthase (A7MJZ3; physiological direction left-to-right; by sequence model)
- Cupriavidus necator (strain ATCC 17699 / DSM 428 / KCTC 22496 / NCIMB 10442 / H16 / Stanier 337) (Ralstonia eutropha): selU, tRNA 2-selenouridine synthase (Q0KEU1; physiological direction left-to-right; by sequence model)
- Cupriavidus pinatubonensis (strain JMP 134 / LMG 1197) (Cupriavidus necator (strain JMP 134)): selU, tRNA 2-selenouridine synthase (Q476K0; physiological direction left-to-right; by sequence model)
- Cupriavidus taiwanensis (strain DSM 17343 / BCRC 17206 / CCUG 44338 / CIP 107171 / LMG 19424 / R1) (Ralstonia taiwanensis (strain LMG 19424)): selU, tRNA 2-selenouridine synthase (B2AGP0; physiological direction left-to-right; by sequence model)
- Ectopseudomonas mendocina (strain ymp) (Pseudomonas mendocina): selU, tRNA 2-selenouridine synthase (A4XV44; physiological direction left-to-right; by sequence model)
- Escherichia coli (strain 55989 / EAEC): selU, tRNA 2-selenouridine synthase (B7L7D0; physiological direction left-to-right; by sequence model)
- Escherichia coli (strain ATCC 8739 / DSM 1576 / NBRC 3972 / NCIMB 8545 / WDCM 00012 / Crooks): selU, tRNA 2-selenouridine synthase (B1IZ97; physiological direction left-to-right; by sequence model)
- Escherichia coli (strain K12 / DH10B): selU, tRNA 2-selenouridine synthase (B1XFT8; physiological direction left-to-right; by sequence model)
- Escherichia coli (strain K12 / MC4100 / BW2952): selU, tRNA 2-selenouridine synthase (C4ZUV3; physiological direction left-to-right; by sequence model)
- Escherichia coli (strain SE11): selU, tRNA 2-selenouridine synthase (B6I0F4; physiological direction left-to-right; by sequence model)
- Escherichia coli (strain SMS-3-5 / SECEC): selU, tRNA 2-selenouridine synthase (B1LKC2; physiological direction left-to-right; by sequence model)
- Escherichia coli (strain UTI89 / UPEC): selU, tRNA 2-selenouridine synthase (Q1RF31; physiological direction left-to-right; by sequence model)
- Escherichia coli O127:H6 (strain E2348/69 / EPEC): selU, tRNA 2-selenouridine synthase (B7UKI1; physiological direction left-to-right; by sequence model)
- Escherichia coli O139:H28 (strain E24377A / ETEC): selU, tRNA 2-selenouridine synthase (A7ZIR0; physiological direction left-to-right; by sequence model)
- Escherichia coli O157:H7: selU, tRNA 2-selenouridine synthase (Q8XCZ2; physiological direction left-to-right; by sequence model)
- Escherichia coli O157:H7 (strain EC4115 / EHEC): selU, tRNA 2-selenouridine synthase (B5YPM0; physiological direction left-to-right; by sequence model)
- Escherichia coli O17:K52:H18 (strain UMN026 / ExPEC): selU, tRNA 2-selenouridine synthase (B7N958; physiological direction left-to-right; by sequence model)
- Escherichia coli O1:K1 / APEC: selU, tRNA 2-selenouridine synthase (A1A8G9; physiological direction left-to-right; by sequence model)
- Escherichia coli O45:K1 (strain S88 / ExPEC): selU, tRNA 2-selenouridine synthase (B7ME26; physiological direction left-to-right; by sequence model)
- Escherichia coli O6:H1 (strain CFT073 / ATCC 700928 / UPEC): selU, tRNA 2-selenouridine synthase (Q8FK67; physiological direction left-to-right; by sequence model)
- Escherichia coli O6:K15:H31 (strain 536 / UPEC): selU, tRNA 2-selenouridine synthase (Q0TKD8; physiological direction left-to-right; by sequence model)
- Escherichia coli O8 (strain IAI1): selU, tRNA 2-selenouridine synthase (B7M4K7; physiological direction left-to-right; by sequence model)
- Escherichia coli O81 (strain ED1a): selU, tRNA 2-selenouridine synthase (B7MQL5; physiological direction left-to-right; by sequence model)
- Escherichia coli O9:H4 (strain HS): selU, tRNA 2-selenouridine synthase (A7ZXF7; physiological direction left-to-right; by sequence model)
- Escherichia fergusonii (strain ATCC 35469 / DSM 13698 / CCUG 18766 / IAM 14443 / JCM 21226 / LMG 7866 / NBRC 102419 / NCTC 12128 / CDC 0568-73): selU, tRNA 2-selenouridine synthase (B7LJH5; physiological direction left-to-right; by sequence model)
- Hahella chejuensis (strain KCTC 2396): selU, tRNA 2-selenouridine synthase (Q2SQB9; physiological direction left-to-right; by sequence model)
- Hydrogenovibrio crunogenus (strain DSM 25203 / XCL-2) (Thiomicrospira crunogena): selU, tRNA 2-selenouridine synthase (Q31GV5; physiological direction left-to-right; by sequence model)
- Marinobacter nauticus (strain ATCC 700491 / DSM 11845 / VT8) (Marinobacter aquaeolei): selU, tRNA 2-selenouridine synthase (A1U6R9; physiological direction left-to-right; by sequence model)
- Nitrosomonas europaea (strain ATCC 19718 / CIP 103999 / KCTC 2705 / NBRC 14298): selU, tRNA 2-selenouridine synthase (Q82WE9; physiological direction left-to-right; by sequence model)
- Nitrosomonas eutropha (strain DSM 101675 / C91 / Nm57): selU, tRNA 2-selenouridine synthase (Q0AFI5; physiological direction left-to-right; by sequence model)
- Photobacterium profundum (strain SS9): selU, tRNA 2-selenouridine synthase (Q6LP06; physiological direction left-to-right; by sequence model)
- Proteus mirabilis (strain HI4320): selU, tRNA 2-selenouridine synthase (B4F2U3; physiological direction left-to-right; by sequence model)
- Pseudomonas aeruginosa (strain ATCC 15692 / DSM 22644 / CIP 104116 / JCM 14847 / LMG 12228 / 1C / PRS 101 / PAO1): selU, tRNA 2-selenouridine synthase (Q9I382; physiological direction left-to-right; by sequence model)
- Pseudomonas aeruginosa (strain LESB58): selU, tRNA 2-selenouridine synthase (B7UV78; physiological direction left-to-right; by sequence model)
- Pseudomonas aeruginosa (strain UCBPP-PA14): selU, tRNA 2-selenouridine synthase (Q02KC8; physiological direction left-to-right; by sequence model)
- Pseudomonas entomophila (strain DSM 28517 / CCUG 61470 / CECT 7985 / L48): selU, tRNA 2-selenouridine synthase (Q1IEL0; physiological direction left-to-right; by sequence model)
- Pseudomonas fluorescens (strain ATCC BAA-477 / NRRL B-23932 / Pf-5): selU, tRNA 2-selenouridine synthase (Q4KEE7; physiological direction left-to-right; by sequence model)
- Pseudomonas fluorescens (strain Pf0-1): selU, tRNA 2-selenouridine synthase (Q3K9R2; physiological direction left-to-right; by sequence model)
- Pseudomonas paraeruginosa (strain DSM 24068 / PA7) (Pseudomonas aeruginosa (strain PA7)): selU, tRNA 2-selenouridine synthase (A6V7E9; physiological direction left-to-right; by sequence model)
- Pseudomonas putida (strain ATCC 47054 / DSM 6125 / CFBP 8728 / NCIMB 11950 / KT2440): selU, tRNA 2-selenouridine synthase (Q88PM7; physiological direction left-to-right; by sequence model)
- Pseudomonas putida (strain ATCC 700007 / DSM 6899 / JCM 31910 / BCRC 17059 / LMG 24140 / F1): selU, tRNA 2-selenouridine synthase (A5VYQ1; physiological direction left-to-right; by sequence model)
- Pseudomonas putida (strain GB-1): selU, tRNA 2-selenouridine synthase (B0KPF4; physiological direction left-to-right; by sequence model)
- Pseudomonas putida (strain W619): selU, tRNA 2-selenouridine synthase (B1JDU1; physiological direction left-to-right; by sequence model)
- Pseudomonas savastanoi pv. phaseolicola (strain 1448A / Race 6) (Pseudomonas syringae pv. phaseolicola (strain 1448A / Race 6)): selU, tRNA 2-selenouridine synthase (Q48NL9; physiological direction left-to-right; by sequence model)
- Pseudomonas syringae pv. syringae (strain B728a): selU, tRNA 2-selenouridine synthase (Q4ZYK5; physiological direction left-to-right; by sequence model)
- Pseudomonas syringae pv. tomato (strain ATCC BAA-871 / DC3000): selU, tRNA 2-selenouridine synthase (Q889F6; physiological direction left-to-right; by sequence model)
- Psychromonas ingrahamii (strain DSM 17664 / CCUG 51855 / 37): selU, tRNA 2-selenouridine synthase (A1SRN6; physiological direction left-to-right; by sequence model)
- Salmonella agona (strain SL483): selU, tRNA 2-selenouridine synthase (B5EYB4; physiological direction left-to-right; by sequence model)
- Salmonella arizonae (strain ATCC BAA-731 / CDC346-86 / RSK2980): selU, tRNA 2-selenouridine synthase (A9MLB3; physiological direction left-to-right; by sequence model)
- Salmonella choleraesuis (strain SC-B67): selU, tRNA 2-selenouridine synthase (Q57S51; physiological direction left-to-right; by sequence model)
- Salmonella dublin (strain CT_02021853): selU, tRNA 2-selenouridine synthase (B5FLM4; physiological direction left-to-right; by sequence model)
- Salmonella enteritidis: selU, tRNA 2-selenouridine synthase (Q9S4Y8; physiological direction left-to-right; by sequence model)
- Salmonella enteritidis PT4 (strain P125109): selU, tRNA 2-selenouridine synthase (B5QUA2; physiological direction left-to-right; by sequence model)
- Salmonella gallinarum (strain 287/91 / NCTC 13346): selU, tRNA 2-selenouridine synthase (B5R637; physiological direction left-to-right; by sequence model)
- Salmonella heidelberg (strain SL476): selU, tRNA 2-selenouridine synthase (B4T9K6; physiological direction left-to-right; by sequence model)
- Salmonella newport (strain SL254): selU, tRNA 2-selenouridine synthase (B4SXL9; physiological direction left-to-right; by sequence model)
- Salmonella paratyphi A (strain AKU_12601): selU, tRNA 2-selenouridine synthase (B5BD19; physiological direction left-to-right; by sequence model)
- Salmonella paratyphi A (strain ATCC 9150 / SARB42): selU, tRNA 2-selenouridine synthase (Q5PCH1; physiological direction left-to-right; by sequence model)
- Salmonella paratyphi B (strain ATCC BAA-1250 / SPB7): selU, tRNA 2-selenouridine synthase (A9MW55; physiological direction left-to-right; by sequence model)
- Salmonella paratyphi C (strain RKS4594): selU, tRNA 2-selenouridine synthase (C0PVG5; physiological direction left-to-right; by sequence model)
- Salmonella schwarzengrund (strain CVM19633): selU, tRNA 2-selenouridine synthase (B4TMJ2; physiological direction left-to-right; by sequence model)
- Salmonella typhi: selU, tRNA 2-selenouridine synthase (Q8Z8R4; physiological direction left-to-right; by sequence model)
- Salmonella typhimurium (strain LT2 / SGSC1412 / ATCC 700720): selU, tRNA 2-selenouridine synthase (Q8ZR88; physiological direction left-to-right; by sequence model)
- Serratia proteamaculans (strain 568): selU, tRNA 2-selenouridine synthase (A8GFD0; physiological direction left-to-right; by sequence model)
- Shewanella amazonensis (strain ATCC BAA-1098 / SB2B): selU, tRNA 2-selenouridine synthase (A1S1Z4; physiological direction left-to-right; by sequence model)
- Shewanella baltica (strain OS155 / ATCC BAA-1091): selU, tRNA 2-selenouridine synthase (A3DA85; physiological direction left-to-right; by sequence model)
- Shewanella baltica (strain OS185): selU, tRNA 2-selenouridine synthase (A6WHQ4; physiological direction left-to-right; by sequence model)
- Shewanella baltica (strain OS195): selU, tRNA 2-selenouridine synthase (A9KW78; physiological direction left-to-right; by sequence model)
- Shewanella baltica (strain OS223): selU, tRNA 2-selenouridine synthase (B8EBN0; physiological direction left-to-right; by sequence model)
- Shewanella denitrificans (strain OS217 / ATCC BAA-1090 / DSM 15013): selU, tRNA 2-selenouridine synthase (Q12SQ2; physiological direction left-to-right; by sequence model)
- Shewanella frigidimarina (strain NCIMB 400): selU, tRNA 2-selenouridine synthase (Q089T3; physiological direction left-to-right; by sequence model)
- Shewanella halifaxensis (strain HAW-EB4): selU, tRNA 2-selenouridine synthase (B0TMW0; physiological direction left-to-right; by sequence model)
- Shewanella loihica (strain ATCC BAA-1088 / PV-4): selU, tRNA 2-selenouridine synthase (A3Q958; physiological direction left-to-right; by sequence model)
- Shewanella oneidensis (strain ATCC 700550 / JCM 31522 / CIP 106686 / LMG 19005 / NCIMB 14063 / MR-1): selU, tRNA 2-selenouridine synthase (Q8EKA0; physiological direction left-to-right; by sequence model)
- Shewanella pealeana (strain ATCC 700345 / ANG-SQ1): selU, tRNA 2-selenouridine synthase (A8GYV2; physiological direction left-to-right; by sequence model)
- Shewanella piezotolerans (strain WP3 / JCM 13877): selU, tRNA 2-selenouridine synthase (B8CH52; physiological direction left-to-right; by sequence model)
- Shewanella putrefaciens (strain CN-32 / ATCC BAA-453): selU, tRNA 2-selenouridine synthase (A4YBC0; physiological direction left-to-right; by sequence model)
- Shewanella sediminis (strain HAW-EB3): selU, tRNA 2-selenouridine synthase (A8G1H1; physiological direction left-to-right; by sequence model)
- Shewanella sp. (strain ANA-3): selU, tRNA 2-selenouridine synthase (A0KRK0; physiological direction left-to-right; by sequence model)
- Shewanella sp. (strain MR-4): selU, tRNA 2-selenouridine synthase (Q0HNW2; physiological direction left-to-right; by sequence model)
- Shewanella sp. (strain MR-7): selU, tRNA 2-selenouridine synthase (Q0I0D0; physiological direction left-to-right; by sequence model)
- Shewanella sp. (strain W3-18-1): selU, tRNA 2-selenouridine synthase (A1RP95; physiological direction left-to-right; by sequence model)
- Shewanella woodyi (strain ATCC 51908 / MS32): selU, tRNA 2-selenouridine synthase (B1KN07; physiological direction left-to-right; by sequence model)
- Shigella boydii serotype 18 (strain CDC 3083-94 / BS512): selU, tRNA 2-selenouridine synthase (B2TTA2; physiological direction left-to-right; by sequence model)
- Shigella boydii serotype 4 (strain Sb227): selU, tRNA 2-selenouridine synthase (Q324Z4; physiological direction left-to-right; by sequence model)
- Shigella dysenteriae serotype 1 (strain Sd197): selU, tRNA 2-selenouridine synthase (Q32J96; physiological direction left-to-right; by sequence model)
- Shigella flexneri: selU, tRNA 2-selenouridine synthase (Q83SD5; physiological direction left-to-right; by sequence model)
- Shigella flexneri serotype 5b (strain 8401): selU, tRNA 2-selenouridine synthase (Q0T790; physiological direction left-to-right; by sequence model)
- Shigella sonnei (strain Ss046): selU, tRNA 2-selenouridine synthase (Q3Z4Q0; physiological direction left-to-right; by sequence model)
- Sulfurimonas denitrificans (strain ATCC 33889 / DSM 1251) (Thiomicrospira denitrificans (strain ATCC 33889 / DSM 1251)): selU, tRNA 2-selenouridine synthase (Q30RE2; physiological direction left-to-right; by sequence model)
- Sulfurovum sp. (strain NBC37-1): selU, tRNA 2-selenouridine synthase (A6QBB6; physiological direction left-to-right; by sequence model)
- Verminephrobacter eiseniae (strain EF01-2): selU, tRNA 2-selenouridine synthase (A1WIC3; physiological direction left-to-right; by sequence model)

Literature: PMID:29862510

These participants make up RHEA:60176: 5-methylaminomethyl-2-(Se-phospho)selenouridine(34) in tRNA + H2O = 5-methylaminomethyl-2-selenouridine(34) in tRNA + phosphate
Cross-references: EcoCyc RXN-20757; MetaCyc RXN-20757; KEGG R12583
Comment: RHEA:60176 part of RHEA:42716
